2-cyano-3,12-dioxooleana-1,9(11)-dien-28-oic acid ethyl amide
Mus musculus, Comparative Toxicogenomics Database, MeSH C518860

2-cyano-3,12-dioxooleana-1,9(11)-dien-28-oic acid ethyl amide results in increased expression of protein:
- Gclc, Gclm, Gsr, Nfe2l2, Nqo1 (PMID 22746536)
- Hmox1 (PMID 17363558)

2-cyano-3,12-dioxooleana-1,9(11)-dien-28-oic acid ethyl amide results in increased expression of mRNA:
- Gclc, Gclm, Gsr, Hmox1 (PMID 22746536)

Interactions in context:
- 2-cyano-3,12-dioxooleana-1,9(11)-dien-28-oic acid ethyl amide inhibits the reaction [Carbon Tetrachloride results in increased expression of ACTA2 mRNA] (PMID 26443840)
- 2-cyano-3,12-dioxooleana-1,9(11)-dien-28-oic acid ethyl amide inhibits the reaction [1-Methyl-4-phenyl-1,2,3,6-tetrahydropyridine results in increased expression of CCL2 mRNA] (PMID 22746536)
- 2-cyano-3,12-dioxooleana-1,9(11)-dien-28-oic acid ethyl amide inhibits the reaction [1-Methyl-4-phenyl-1,2,3,6-tetrahydropyridine results in increased expression of CD68 mRNA] (PMID 22746536)
- 2-cyano-3,12-dioxooleana-1,9(11)-dien-28-oic acid ethyl amide inhibits the reaction [Carbon Tetrachloride results in increased expression of COL1A1 mRNA] (PMID 26443840)
- 2-cyano-3,12-dioxooleana-1,9(11)-dien-28-oic acid ethyl amide inhibits the reaction [Carbon Tetrachloride results in increased expression of COL1A1 protein] (PMID 26443840)
- NFE2L2 gene mutant form inhibits the reaction [2-cyano-3,12-dioxooleana-1,9(11)-dien-28-oic acid ethyl amide results in increased expression of GCLC mRNA] (PMID 22746536)
- NFE2L2 gene mutant form inhibits the reaction [2-cyano-3,12-dioxooleana-1,9(11)-dien-28-oic acid ethyl amide results in increased expression of GCLM mRNA] (PMID 22746536)
- NFE2L2 gene mutant form inhibits the reaction [2-cyano-3,12-dioxooleana-1,9(11)-dien-28-oic acid ethyl amide results in increased expression of GSR mRNA] (PMID 22746536)
- [2-cyano-3,12-dioxooleana-1,9(11)-dien-28-oic acid ethyl amide co-treated with Carbon Tetrachloride] results in increased expression of HMOX1 mRNA (PMID 26443840)
- NFE2L2 gene mutant form inhibits the reaction [2-cyano-3,12-dioxooleana-1,9(11)-dien-28-oic acid ethyl amide results in increased expression of HMOX1 mRNA] (PMID 22746536)
- 2-cyano-3,12-dioxooleana-1,9(11)-dien-28-oic acid ethyl amide inhibits the reaction [IFNG protein results in increased expression of NOS2] (PMID 17363558)
- [2-cyano-3,12-dioxooleana-1,9(11)-dien-28-oic acid ethyl amide co-treated with Carbon Tetrachloride] results in increased expression of IL10 mRNA (PMID 26443840)
- [2-cyano-3,12-dioxooleana-1,9(11)-dien-28-oic acid ethyl amide co-treated with Carbon Tetrachloride] results in decreased expression of IL6 mRNA (PMID 26443840)
- 2-cyano-3,12-dioxooleana-1,9(11)-dien-28-oic acid ethyl amide inhibits the reaction [Carbon Tetrachloride results in increased expression of MMP10 mRNA] (PMID 26443840)
- 2-cyano-3,12-dioxooleana-1,9(11)-dien-28-oic acid ethyl amide inhibits the reaction [Carbon Tetrachloride results in increased expression of MMP2 mRNA] (PMID 26443840)
- [2-cyano-3,12-dioxooleana-1,9(11)-dien-28-oic acid ethyl amide co-treated with Carbon Tetrachloride] results in increased expression of NFE2L2 protein (PMID 26443840)
- 2-cyano-3,12-dioxooleana-1,9(11)-dien-28-oic acid ethyl amide inhibits the reaction [Carbon Tetrachloride results in increased expression of SPP1 mRNA] (PMID 26443840)
- 2-cyano-3,12-dioxooleana-1,9(11)-dien-28-oic acid ethyl amide inhibits the reaction [Carbon Tetrachloride results in increased expression of TGFB1 mRNA] (PMID 26443840)
- 2-cyano-3,12-dioxooleana-1,9(11)-dien-28-oic acid ethyl amide inhibits the reaction [Carbon Tetrachloride results in increased expression of TGFBR3 mRNA] (PMID 26443840)
- 2-cyano-3,12-dioxooleana-1,9(11)-dien-28-oic acid ethyl amide inhibits the reaction [Carbon Tetrachloride results in increased expression of TIMP1 mRNA] (PMID 26443840)
- 2-cyano-3,12-dioxooleana-1,9(11)-dien-28-oic acid ethyl amide inhibits the reaction [Carbon Tetrachloride results in increased expression of TLR4 mRNA] (PMID 26443840)
- 2-cyano-3,12-dioxooleana-1,9(11)-dien-28-oic acid ethyl amide inhibits the reaction [1-Methyl-4-phenyl-1,2,3,6-tetrahydropyridine results in increased expression of TNF mRNA] (PMID 22746536)
- 2-cyano-3,12-dioxooleana-1,9(11)-dien-28-oic acid ethyl amide inhibits the reaction [Carbon Tetrachloride results in increased expression of TNF mRNA] (PMID 26443840)

Effects on cell and tissue processes:
- 2-cyano-3,12-dioxooleana-1,9(11)-dien-28-oic acid ethyl amide inhibits the reaction [1-Methyl-4-phenyl-1,2,3,6-tetrahydropyridine results in increased microglial cell activation], in Microglia, Cells (PMID 22746536)
- 2-cyano-3,12-dioxooleana-1,9(11)-dien-28-oic acid ethyl amide inhibits the reaction [1-Methyl-4-phenyl-1,2,3,6-tetrahydropyridine results in increased neuron death], in Substantia Nigra, Neurons (PMID 22746536)
